MNXR134400: R03955

Reaction: 4-hydroxy-8-methoxyquinaldic acid (MNXM10445) = xanthurenate (MNXM5989)
Not balanced or not checked.
Compounds:
- 4-hydroxy-8-methoxyquinaldic acid (MNXM10445; chebi:2323), C11H9NO4, charge 0, SMILES COC1=C2N=C(C(=O)O)C=C(O)C2=CC=C1
- xanthurenate (MNXM5989; chebi:71201), C10H6NO4, charge -1, SMILES O=C([O-])C1=CC(O)=C2C=CC=C(O)C2=N1
EC numbers: 2.1.1.-

The same reaction in each source database:
- ModelSEED rxn02781 (R03955; protein arginine N-methyltransferase family protein): Xanthurenate = 8-Methoxykynurenate
- ModelSEED rxn31248 (protein arginine N-methyltransferase family protein; R_R03955_c): Xanthurenate = 8-Methoxykynurenate
